# Aave_3515 regulon

Organism: Verminephrobacter eiseniae EF01-2
Source: RegPrecise 3
Regulator type: Transcription factor
Size: 4 genes in 2 operons
Method: comparative genomics reconstruction; positions are relative to the first gene's start codon

Regulated operons:
Operon Veis_1310-Veis_1311
  Site: GATTGTTCAACAATC at -100 (score 5.8)
  Veis_1310: extracellular solute-binding protein, family 3
  Veis_1311: polar amino acid ABC transporter, inner membrane subunit
Operon COG3665-Aave_3515
  Site: GGTTGTTCAACAATG at -12 (score 5.1)
  COG3665 (Veis_1314): Uncharacterized conserved protein
  Aave_3515 (Veis_1313): Transcriptional regulator, GntR family

Regulator family: GntR/Others
Regulator locus tag: Veis_1313
Regulog: Aave_3515 - Comamonadaceae
